A KEGG ortholog group

[Functional classification]
  KEGG Orthology (KO) > Not Included in Pathway or Brite > Unclassified: metabolism > Enzymes with EC numbers
  Enzymes > 3. Hydrolases > 3.5  Acting on carbon-nitrogen bonds, other than peptide bonds > 3.5.1  In linear amides > 3.5.1.100  this ortholog

Name of this ortholog: (R)-amidase
KEGG ortholog K18540
Symbol: ramA
EC: 3.5.1.100

[Genes in model organisms]
  Pseudomonas aeruginosa PAO1: PA3598

[Cross-references]
  COG: COG0388

[References]
  Komeda H et al. A novel R-stereoselective amidase from Pseudomonas sp. MCI3434 acting on piperazine-2-tert-butylcarboxamide. Eur J Biochem 271:1580-90 (2004) doi:10.1111/j.1432-1033.2004.04069.x
